MSH2 (mutS homolog 2, colon cancer, nonpolyposis type 1 (E. coli))
Signalling relations curated in SPIKE. Organism: Homo sapiens.

- Member of: MUTS homologs (family); MutS-alpha complex (complex); MutS-beta complex (complex); BASC (complex)
- Upstream: ATM regulates (effect not stated) MSH2 by phosphorylation [Matsuoka 2007, PMID 17525332]
- Upstream: E2F4 activates (+) MSH2 by transcription regulation. CDTYPE:UNKNOWN_TRANSITION
CELLDESIGNER_TYPE: TRANSCRIPTIONGenerated from Curie catalysis cre1138 and reaction (re1138) [Calzone 2008, PMID 18319725]
- Upstream: MYC activates (+) MSH2 by transcription regulation. MYC putative target genes [Zeller 2006, PMID 17093053]
- Upstream: MIR21 inhibits (-) MSH2 by mrna stability [Wan 2011, PMID 21741842] [Yu 2010, PMID 21047769]
- Upstream: ATR regulates (effect not stated) MSH2 by phosphorylation. QIN [Mu 2007, PMID 17478428]
- Upstream: TP53 activates (+) MSH2 by transcription regulation [Xinarianos G 2002, PMID 12209975]
- Downstream: MSH2 activates (+) ATR by physical interaction [Pabla 2011, PMID 21285353]
- Downstream: MSH2 activates (+) the regulation of CHEK1 by ATR by physical interaction, acting on ATR [Wang 2003, PMID 14657349]
- Interacts with: PTP4A3 (Y2H) [PMID 17145710, 17353931]; DBP [PMID 15140983]; TREX1 (IP) [PMID 16189514]; PCNA (IP) [PMID 16189514, 18157157]; MSH6 (Y2H) [PMID 17145710]; MSH3 (Y2H) [PMID 9774676, 17145710]; EXO1 (IP) [PMID 16189514, 18157157]; IKBKG (Y2H) [PMID 14743216, 17145710]; CHEK2 (IP) [PMID 12447371, 16189514]; ATR [PMID 14657349, 21285353]; BRCA1 (IP) [PMID 10783165, 11498787, 16713569]; ARF6 (Y2H) [PMID 17145710]; MAX (IP) [PMID 16189514]; MCC (Y2H) [PMID 17145710]; KAT2A (Y2H) [PMID 17145710]; WRAP73 (Y2H) [PMID 17145710]; ERCC1-XPF(ERCC4) (IP) [PMID 14706347]; SMARCAD1 (IP) [PMID 18675275]